Relations of Homo sapiens LZTS2 in Comparative Toxicogenomics Database, through Pathway Commons
Pathway Commons computed the links between genes from records about chemicals. Many just mean that two genes share a chemical or a treatment in the cited papers.

LZTS2 has its expression controlled by INS [PMID 28628672].
LZTS2 is affected by 3-isobutyl-1-methyl-7H-xanthine [PMID 28628672]; 4,4'-sulfonyldiphenol [PMID 31601247]; CGP 52608 [PMID 28238834]; FR900359 [PMID 37730182]; N(alpha)-methyl-L-tryptophan [PMID 31054353]; Vincristine [PMID 23649840]; all-trans-retinoic acid [PMID 33167477]; atrazine [PMID 22378314]; benzo[a]pyrene [PMID 27901495]; bisphenol A [PMID 25181051, 28628672, 30903817, 31601247]; bisphenol F [PMID 28628672]; butanal [PMID 26079696]; cadmium atom [PMID 24376830]; caffeine [PMID 35688186]; cisplatin [PMID 27392435]; copper(II) sulfate [PMID 19549813]; coumarin [PMID 35688186]; cyclosporin A [PMID 25562108]; dexamethasone [PMID 28628672]; indometacin [PMID 28628672]; lead(0) [PMID 19921347]; malathion [PMID 32069766]; ribonucleotide; temozolomide [PMID 31758290]; urethane [PMID 28818685].
LZTS2 is affected by valproic acid [PMID 25979313, 28001369].
LZTS2 is in a complex with RORA.